WP5193 (SBML model, repository BiGCAT-UM/imd-pathway-curation)
Converted automatically from a diagram. The converter did not recognize some arrows, so a reaction below may stand for an inhibition or another kind of link.

Cholesterol is synthesized via a cascade of enzymatic reactions known as the mevalonate pathway. This series of reactions is primarily regulated by a rate-limiting step involving the conversion of hydroxyl-methyl glutaryl-coenzyme A (HMG-CoA) into mevalonate. In this pathway multiple diseases and disorders involving the cholesterol synthesis are included and its role depicted in the pathway.
[LABEL:eaa00] Don't know how to process href: https://https://www.omim.org/entry/616631/entry/618156 [LABEL:d553e] Don't know how to process href: https://https://www.omim.org/entry/175800/entry/614714 [ARROW:f885d] Invalid interaction type "ARROW" as an output from reaction. [ARROW:id1718ea23] Invalid interaction type "ARROW" as an output from reaction. [ARROW:id11f19e72] Invalid interaction type "ARROW" as an output from reaction. [ARROW:id4a153b00] Invalid interaction type "ARROW" as an output from reaction. [ARROW:fe705] Invalid interaction type "ARROW" as an output from reaction. [ARROW:idfc265d19] Invalid interaction type "ARROW" as an output from reaction. [ARROW:id8cb10172] Invalid interaction type "ARROW" as an output from reaction. [ARROW:id59e10829] Invalid interaction type "ARROW" as an output from reaction. [ARROW:ee207] Invalid interaction type "ARROW" as an output from reaction. [ARROW:id4fc72722] Invalid interaction type "ARROW" as an output from reaction. [ARROW:b0b62] Invalid interaction type "ARROW" as an output from reaction. [ARROW:id5098d6ed] Invalid interaction type "ARROW" as an output from reaction. [ARROW:ida402659f] Invalid interaction type "ARROW" as an output from reaction. [ARROW:idcc5e3b4] Invalid interaction type "ARROW" as an output from reaction. [ARROW:ee77d] Invalid interaction type "ARROW" as an output from reaction. [ARROW:id753ca3f] Invalid interaction type "ARROW" as an output from reaction. [ARROW:idfa0548b] Invalid interaction type "ARROW" as an output from reaction. [ARROW:id9cf272a5] Invalid interaction type "ARROW" as an output from reaction. [ARROW:idaade51e0] Invalid interaction type "ARROW" as an output from reaction. [Label:b32a4] Label cannot be part of reaction. Tranforming to Unknown [Label:d553e] Label cannot be part of reaction. Tranforming to Unknown [Label:fc027] Label cannot be part of reaction. Tranforming to Unknown [Label:b249d] Label cannot be part of reaction. Tranforming to Unknown [Label:a241c] Label cannot be part of reaction. Tranforming to Unknown [Label:fd992] Label cannot be part of reaction. Tranforming to Unknown [Label:ac51b] Label cannot be part of reaction. Tranforming to Unknown [Label:a77d5] Label cannot be part of reaction. Tranforming to Unknown [Label:f5a14] Label cannot be part of reaction. Tranforming to Unknown [Label:e8cfd] Label cannot be part of reaction. Tranforming to Unknown [Label:ee008] Label cannot be part of reaction. Tranforming to Unknown [Label:ffc42] Label cannot be part of reaction. Tranforming to Unknown [Label:db617] Label cannot be part of reaction. Tranforming to Unknown [Label:bf3a8] Label cannot be part of reaction. Tranforming to Unknown [Label:acba7] Label cannot be part of reaction. Tranforming to Unknown [Label:fc891] Label cannot be part of reaction. Tranforming to Unknown [Label:eaa00] Label cannot be part of reaction. Tranforming to Unknown [Label:a1f73] Label cannot be part of reaction. Tranforming to Unknown [UnknownPositiveInfluenceReaction:id275b4fbe] Reaction should contain only one reactant and one product. [UnknownPositiveInfluenceReaction:id63bc7a0] Reaction should contain only one reactant and one product.

Compartments: comp_0 (size 1); default (size 1)

Species
- lathosterolosis
: symbol species_0; in comp_0; initial 0; OMIM:607330
- Lathosterol: symbol species_1; in comp_0; initial 0; CHEBI:17168
- beta oxidation
: symbol species_2; in comp_0; initial 0
- CTRCT44: symbol species_3; in comp_0; initial 0; OMIM:616509
- FDPS: symbol species_4; in comp_0; initial 0; Ensembl ENSG00000160752
- MSMO1 [comp_0]: symbol species_5; initial 0; OMIM:607545
- PMVK: symbol species_6; in comp_0; initial 0; Ensembl ENSG00000163344
- CDPX2: symbol species_7; in comp_0; initial 0; OMIM:302960
- MVK: symbol species_8; in comp_0; initial 0; Ensembl ENSG00000110921
- lanosterol: symbol species_9; in comp_0; initial 0; CHEBI:16521
- CYP51A1: symbol species_10; in comp_0; initial 0; Ensembl ENSG00000001630
- DHCR7: symbol species_11; in comp_0; initial 0; Ensembl ENSG00000172893
- CK: symbol species_12; in comp_0; initial 0; OMIM:300831
- ABS: symbol species_13; in comp_0; initial 0; OMIM:201750
- SQLE: symbol species_14; in comp_0; initial 0; Ensembl ENSG00000104549
- POROK7: symbol species_15; in comp_0; initial 0; OMIM:614714
- CYP51 deficiency
: symbol species_16; in comp_0; initial 0; OMIM:601637
- SC5D: symbol species_17; in comp_0; initial 0; Ensembl ENSG00000109929
- desmosterolosis: symbol species_18; in comp_0; initial 0; OMIM:602398
- 7-Dehydrocholesterol: symbol species_19; in comp_0; initial 0; HMDB HMDB00032
- HMG-CoA: symbol species_20; in comp_0; initial 0; CHEBI:15467
- Cholesterol biosynthesis pathway: symbol species_21; in comp_0; initial 0
- APMR4: symbol species_22; in comp_0; initial 0; OMIM:618840
- Zymosterol: symbol species_23; in comp_0; initial 0; CHEBI:18252
- HEM: symbol species_24; in comp_0; initial 0; OMIM:215140
- HMGCR: symbol species_25; in comp_0; initial 0; Ensembl ENSG00000113161
- POROK1: symbol species_26; in comp_0; initial 0. https://https://www.omim.org/entry/175800/entry/614714
- LBR: symbol species_27; in comp_0; initial 0; Ensembl ENSG00000143815
- (R)-Mevalonic acid 5-phosphate: symbol species_28; in comp_0; initial 0; CHEBI:17436
- HYPT14: symbol species_29; in comp_0; initial 0; OMIM:618275
- MSMO1 [comp_0]: symbol species_30; initial 0; Ensembl ENSG00000052802
- HSD3B2: symbol species_31; in comp_0; initial 0; Ensembl ENSG00000203859
- POROK9: symbol species_32; in comp_0; initial 0. https://https://www.omim.org/entry/616631/entry/618156
- Desmosterol: symbol species_33; in comp_0; initial 0; CHEBI:17737
- MVD: symbol species_34; in comp_0; initial 0; Ensembl ENSG00000167508
- cholesterol: symbol species_35; in comp_0; initial 0; CHEBI:16113
- (S)-2,3-epoxysqualene: symbol species_36; in comp_0; initial 0; CHEBI:15441
- HMGCS1: symbol species_37; in comp_0; initial 0; Ensembl ENSG00000112972
- CHILD: symbol species_38; in comp_0; initial 0; OMIM:308050
- IDI1: symbol species_39; in comp_0; initial 0; Ensembl ENSG00000067064
- SLOS: symbol species_40; in comp_0; initial 0; OMIM:270400
- squalene: symbol species_41; in comp_0; initial 0
- MEVA

: symbol species_42; in comp_0; initial 0; OMIM:610377
- Acetyl-CoA: symbol species_43; in comp_0; initial 0; HMDB HMDB01206
- (r)-mevalonic acid-5-pyrophosphate: symbol species_44; in comp_0; initial 0
- Dimethylallyl pyrophosphate: symbol species_45; in comp_0; initial 0; CHEBI:16057
- DHCR24: symbol species_46; in comp_0; initial 0; Ensembl ENSG00000116133
- FDFT1: symbol species_47; in comp_0; initial 0; Ensembl ENSG00000079459
- isopentenyl pyrophosphate: symbol species_48; in comp_0; initial 0; CHEBI:128769
- LSS: symbol species_49; in comp_0; initial 0; Ensembl ENSG00000160285
- EBP: symbol species_50; in comp_0; initial 0; Ensembl ENSG00000147155
- Farnesyl pyrophosphate: symbol species_51; in comp_0; initial 0; HMDB HMDB00961
- Mevalonic acid: symbol species_52; in comp_0; initial 0; HMDB HMDB00227
- Geranyl-PP: symbol species_53; in comp_0; initial 0; HMDB HMDB01285
- SQSD: symbol species_54; in comp_0; initial 0; OMIM:618156

Reactions
1. id9c4459f7 (biochemical reaction): Cholesterol biosynthesis pathway => lanosterol
2. id19caea (biochemical reaction): beta oxidation
 => Acetyl-CoA
3. id3b4b2f8a (biochemical reaction): Zymosterol => Desmosterol
4. id26f8b272 (biochemical reaction): Acetyl-CoA => HMG-CoA
   catalyst: HMGCS1
   rhea 10188, PMID 24315375
5. id63bc7a0: lanosterol => Lathosterol + CHILD + CYP51 deficiency
 + ABS + CK + CDPX2
   catalysts: CYP51A1, EBP, HSD3B2
   rhea 14621, PMID 5257956
6. idbdb2ec78 (biochemical reaction): Farnesyl pyrophosphate => squalene + SQSD
   catalyst: FDFT1
   rhea 32295, PMID 12137537, PMID 10896663, PMID 11111077
7. id12a22829 (biochemical reaction): HMG-CoA => Mevalonic acid
   catalyst: HMGCR
   rhea 14833, PMID 15152097
8. id37e55a7e (biochemical reaction): isopentenyl pyrophosphate <=> Dimethylallyl pyrophosphate
   catalyst: IDI1
   rhea 23284, PMID 9418296
9. id398d6527 (biochemical reaction): Lathosterol => 7-Dehydrocholesterol + lathosterolosis

   catalyst: SC5D
   rhea 23984, PMID 14189869
10. id221d1447 (biochemical reaction): (R)-Mevalonic acid 5-phosphate => (r)-mevalonic acid-5-pyrophosphate + POROK1
   catalyst: PMVK
   rhea 16341, PMID 16519518, PMID 17902708, PMID 8663599, PMID 9392419
11. id46d78aed (biochemical reaction): Geranyl-PP + isopentenyl pyrophosphate => Farnesyl pyrophosphate + POROK9
   catalyst: FDPS
   rhea 23300, PMID 19414000, PMID 18725204
12. id512436a9 (biochemical reaction): Desmosterol => cholesterol + desmosterolosis
   catalyst: DHCR24
   rhea 36391, PMID 12162789, PMID 22178193, PMID 11519011
13. id798cd80b (biochemical reaction): (S)-2,3-epoxysqualene => lanosterol + HYPT14 + APMR4 + CTRCT44
   catalyst: LSS
   rhea 14621, PMID 5257956
14. idd4a25c2d (biochemical reaction): Dimethylallyl pyrophosphate + isopentenyl pyrophosphate => Geranyl-PP + POROK9
   catalyst: FDPS
   rhea 22408, PMID 16698791, PMID 10026212
15. idf662f387 (biochemical reaction): Mevalonic acid => (R)-Mevalonic acid 5-phosphate + MEVA


   catalyst: MVK
   rhea 17065, PMID 9325256
16. idf12029d6 (biochemical reaction): 7-Dehydrocholesterol => cholesterol + SLOS
   catalyst: DHCR7
   rhea 23984, PMID 10329655
17. id275b4fbe: lanosterol => Zymosterol + MSMO1 [comp_0] (species_5) + HEM
   catalysts: MSMO1 [comp_0] (species_30), LBR
18. id26e9c68b (biochemical reaction): (r)-mevalonic acid-5-pyrophosphate => isopentenyl pyrophosphate + POROK7
   catalyst: MVD
   rhea 23732, PMID 8626466
19. id658f6f9a (biochemical reaction): squalene => (S)-2,3-epoxysqualene
   catalyst: SQLE
   rhea 25282, PMID 10666321, PMID 15761033, PMID 15013417